Fatty acid synthase complex
Organism: Homo sapiens
Complex Portal accession: CPX-26624
Also called: Type I fatty acid synthase complex; FAS complex
Assembly: Homodimer

Catalyzes the synthesis of the 16-carbon saturated fatty acid palmitate from acetyl-Coenzyme A (acetyl-CoA) and malonyl-CoA, in the presence of NADPH. Complex is a key component in de novo lipogenesis (DNL), a process essential in mammals to produce fatty acids for membrane formation, energy storage, cell signalling and protein modifications.

Properties: Homodimeric FASN is arranged in a head-to-tail fashion, and is a type I megasynthase that has six catalytic domains and a flexibly tethered acyl carrier protein (ACP) domain that shuttles reaction intermediates between active sites for fatty acid biosynthesis. It is thought that an asymmetric conformational arrangement of FASN drives asynchronous synthesis of palmitate across the dimer, which can subsequently be passed between the ACP and thereby, the reaction chambers.

Gene Ontology: fatty acid synthase complex (GO:0005835); fatty-acyl-CoA biosynthetic process (GO:0046949); 3-oxoacyl-[acyl-carrier-protein] reductase (NADPH) activity (GO:0004316); fatty acid synthase activity (GO:0004312); cytosol (GO:0005829)

Components:
- NADPH (CHEBI:16474), 4 copies
- FASN (Fatty acid synthase, UniProt P49327), 2 copies

EC: 2.3.1.39, 2.3.1.38, 2.3.1.85, 4.2.1.59, 1.3.1.39, 3.1.2.14, 2.3.1.41
Rhea reactions: RHEA:41788, RHEA:41792, 1.1.1.100, RHEA:13097, RHEA:17397, RHEA:22836, RHEA:41800, RHEA:22564, RHEA:41820, RHEA:41812, RHEA:41808, RHEA:41804, RHEA:41824, RHEA:41844, RHEA:41840, RHEA:41836, RHEA:41832, RHEA:41828, RHEA:41864, RHEA:41860, RHEA:41868, RHEA:41856, RHEA:41852, RHEA:41892, RHEA:41888, RHEA:41884, RHEA:41880, RHEA:41900, RHEA:41896, RHEA:41876, RHEA:41872, RHEA:41908, RHEA:41904, RHEA:41848, RHEA:63204, RHEA:30123, RHEA:41928, RHEA:41924, RHEA:41920, RHEA:41916, RHEA:41912
PDB structures: 3HHD, 4W82, 8VF7, 8GKC, 8EYK, 8EYI, 4W9N, 8VLE, 8VG4, 8VLO, 8VM5, 8VM0, 8VMC, 8VM7, 8VM6, 9B7Z, 8VMD, 8VLP, 9B80
EMDB maps: EMD-40182, EMD-28691, EMD-43187, EMD-43199, EMD-28690, EMD-43341, EMD-43353, EMD-43352, EMD-43350, EMD-43355, EMD-43354, EMD-44329, EMD-43356, EMD-43340, EMD-44330
Evidence: physical interaction evidence used in manual assertion (ECO:0000353); emdb:EMD-43337
References: PMID 37308485, PMID 39979457, PMID 25301948, PMID 18022563